Pathway: L-asparagine biosynthesis
Organism: Limosilactobacillus reuteri (strain DSM 20016) (Lactobacillus reuteri)

Class: Amino-acid biosynthesis

Sub-pathway: L-asparagine from L-aspartate (ammonia route)
Step 1 of 1: Aspartate--ammonia ligase, gene asnA (Lreu_1885), UniProt A5VMP8, EC 6.3.1.1
  L-aspartate + NH4(+) + ATP = L-asparagine + AMP + diphosphate + H(+) [RHEA:11372]
  Location: Cytoplasm
  Evidence for the pathway: by sequence model
